lgals2a (ZFIN:ZDB-GENE-050318-2)
Organism: Danio rerio
Type: Gene Ontology causal activity model

Annotated activities:
- lgals2a has galactoside binding [PMID 14693912]
- lgals2a has laminin binding [PMID 14693912]
- lgals2a acts causally upstream of or within skeletal muscle fiber development [PMID 18763034]
- lgals2a acts causally upstream of or within positive regulation of neurogenesis [PMID 20071673]
- lgals2a acts causally upstream of or within sprouting angiogenesis [PMID 17043243]
- lgals2a acts causally upstream of or within vasculature development [PMID 17043243]
- lgals2a acts causally upstream of or within positive regulation of wound healing [PMID 20071673]